ATP7A (ATPase, Cu++ transporting, alpha polypeptide)
Signalling relations curated in SPIKE. Organism: Homo sapiens.

- Interacts with: PDZD11 (Y2H) [PMID 16051599]